# ADAM17
Organism: Homo sapiens
Protein name: Disintegrin and metalloproteinase domain-containing protein 17

Receptors in cell-cell communication lists:
- ITGA5 (Integrin alpha-5): listed by CellTalkDB, ConnectomeDB2025, EMBRACE (via LIANA), LIANA consensus, LRdb, NicheNet v1, NicheNet v2, OmniPath ligrecextra, Ramilowski 2015, Raredon 2019, connectomeDB2020, iTALK; plasma membrane ligand; literature supported; stimulation; ADAM; PMID 14970227
- ITGB1 (Integrin beta-1): listed by CellTalkDB, ConnectomeDB2025, EMBRACE (via LIANA), LIANA consensus, LRdb, NicheNet v1, NicheNet v2, OmniPath ligrecextra, Ramilowski 2015, Raredon 2019, connectomeDB2020, iTALK; plasma membrane ligand; literature supported; stimulation; ADAM; PMID 14970227, 23888051, 30455686, 22413019
- NOTCH1 (Neurogenic locus notch homolog protein 1): listed by CellCall (via LIANA), CellTalkDB, Cellinker (via LIANA), EMBRACE (via LIANA), LIANA consensus, LRdb, NicheNet v1, NicheNet v2, OmniPath ligrecextra, Ramilowski 2015, connectomeDB2020, iTALK; plasma membrane ligand; literature supported; predicted; stimulation; PMID 10882063, 9620803, 19601831, 19704010, 19726682
- ERBB4 (Receptor tyrosine-protein kinase erbB-4): listed by Baccin 2019 (via LIANA), CellTalkDB, EMBRACE (via LIANA), LIANA consensus, LRdb, NicheNet v1, NicheNet v2, OmniPath ligrecextra, Ramilowski 2015, iTALK; literature supported; predicted; stimulation; PMID 26554003, 15534001, 10744726, 9685416, 15746097, 17486069
- IL6R (Interleukin-6 receptor subunit alpha): listed by CellTalkDB, ConnectomeDB2025, LIANA consensus, NicheNet v1, NicheNet v2; inferred from the human pair; predicted; PMID 22575642
- MUC1 (Mucin-1): listed by CellTalkDB, LIANA consensus, NicheNet v2; PMID 12441351
- IL1R2 (Interleukin-1 receptor type 2): listed by ConnectomeDB2025, NicheNet v1; inferred from the human pair; predicted; PMID 22575642
- MET (Hepatocyte growth factor receptor): listed by CellTalkDB, LIANA consensus; PMID 22689693
- RHBDF2 (Inactive rhomboid protein 2): listed by CellTalkDB, LIANA consensus; PMID 28104813
- TNFRSF1A (Tumor necrosis factor receptor superfamily member 1A): listed by ConnectomeDB2025, NicheNet v1; inferred from the human pair; predicted; PMID 28794434
- CD9 (CD9 antigen): listed by ConnectomeDB2025; PMID 21365281
- GHR (Growth hormone receptor): listed by NicheNet v1; predicted
- ITGA5+ITGB1: listed by ICELLNET v2; ECM interaction; PMID 14970227
- ITGA6 (Integrin alpha-6): listed by ConnectomeDB2025; inferred from the human pair; PMID 23888051
- NGFR (Tumor necrosis factor receptor superfamily member 16): listed by NicheNet v1; predicted
- NOTCH2 (Neurogenic locus notch homolog protein 2): listed by NicheNet v2
- NOTCH3 (Neurogenic locus notch homolog protein 3): listed by NicheNet v2
- NOTCH4 (Neurogenic locus notch homolog protein 4): listed by NicheNet v2
- PTCH1 (Protein patched homolog 1): listed by NicheNet v1; predicted
- TNFRSF1B (Tumor necrosis factor receptor superfamily member 1B): listed by NicheNet v1; predicted